Notochord distortion or malformations leads to Reduced, Swimming performance
Key event relationship 1640, AOP-Wiki
Upstream event: Notochord distortion or malformations
Downstream event: Reduced, Swimming performance

Part of:
- Inhibition of lysyl oxidase leading to enhanced chronic fish toxicity (AOP 242)